A pathway curated in 2 organisms.

Members:
- Dichloromethane dehalogenase (EC 4.5.1.3), 2 proteins: dichloromethane + H2O = formaldehyde + 2 chloride + 2 H(+)

Pathway: dichloromethane degradation (xenobiotic degradation).
